phospholipase A2
Rhea reaction RHEA:15801 (part 2 of 2)

- Acanthaster planci (Crown-of-thorns starfish): Phospholipase A2 AP-PLA2-II (Q3C2C1; by sequence model); Phospholipase A2 AP-PLA2-I (Q3C2C2; by sequence model)
- Adamsia palliata (Cloak anemone) (Adamsia carciniopados): Phospholipase A2 A2-hormotoxin-Apt1a (Q8WS88; by sequence model)
- Agkistrodon bilineatus (Cantil) (Tropical moccasin): Basic phospholipase A2 2 (Q9PSF9; by sequence model)
- Aipysurus laevis (Olive sea snake): Acidic phospholipase A2 (P08872; by sequence model)
- Apis cerana cerana (Oriental honeybee): Phospholipase A2 (Q9BMK4; by sequence model)
- Apis dorsata (Giant honeybee): Phospholipase A2 (Q7M4I5; by sequence model)
- Apis mellifera (Honeybee): Phospholipase A2 (P00630; by sequence model)
- Aspidelaps scutatus (Shield-nose snake): Acidic phospholipase A2 CM-II (P07037; by sequence model)
- Austrelaps superbus (Lowland copperhead snake) (Hoplocephalus superbus): Phospholipase A2 (P59066); Phospholipase A2 superbin a (P59067; by sequence model); Phospholipase A2 superbin b (P59068; by sequence model); Phospholipase A2 superbin c (P59069; by sequence model); Phospholipase A2 superbin d (P59070; by sequence model); Basic phospholipase A2 S2-22 (P59359; by sequence model); Acidic phospholipase A2 S1-11 (Q9PRG0; by sequence model); Acidic phospholipase A2 S17-58 (Q9PUG7; by sequence model); Acidic phospholipase A2 S16-19 (Q9PUG8; by sequence model); Acidic phospholipase A2 S12-65J (Q9PUG9; by sequence model); Acidic phospholipase A2 S8-51 (Q9PUH0; by sequence model); Acidic phospholipase A2 S14-72F (Q9PUH1; by sequence model); Acidic phospholipase A2 S4-30 (Q9PUH2; by sequence model); Acidic phospholipase A2 S13-69J (Q9PUH3; by sequence model); Acidic phospholipase A2 S5-32M (Q9PUH4; by sequence model); Basic phospholipase A2 S11-61 (Q9PUH5; by sequence model); Basic phospholipase A2 S10-58F (Q9PUH6; by sequence model); Acidic phospholipase A2 S15-109 (Q9PUH7; by sequence model); Acidic phospholipase A2 S3-24 (Q9PUH8; by sequence model); Acidic phospholipase A2 S9-53F (Q9PUH9; by sequence model); Acidic phospholipase A2 S7-48J (Q9PUI0; by sequence model); Basic phospholipase A2 S6-45 (Q9PUI1; by sequence model)
- Bitis caudalis (Horned adder) (Horned viper): Basic phospholipase A2 caudoxin (P00622; by sequence model)
- Bitis gabonica (Gaboon adder) (Gaboon viper): Acidic phospholipase A2 (P00620; by sequence model)
- Bitis nasicornis (Rhinoceros adder) (Rhinoceros viper): Acidic phospholipase A2 CM-II (P00621; by sequence model)
- Bombus pensylvanicus (American bumblebee) (Apis pensylvanica): Phospholipase A2 (Q7M4I6; by sequence model)
- Bombus terrestris (Buff-tailed bumblebee) (Apis terrestris): Phospholipase A2 (P82971; by sequence model)
- Bothriechis nigroviridis (Black-speckled palm pit viper): Phospholipase A2 nigroviriditoxin basic subunit B (C0HJL8; by sequence model)
- Bothriechis schlegelii (Eyelash palm pitviper): Basic phospholipase A2 Bs-N6 (Q6EER4; by sequence model)
- Bothrops erythromelas (Caatinga lance head): Acidic phospholipase A2 BE-I-PLA2 (Q2HZ28; by sequence model)
- Bothrops fonsecai (Fonseca's lancehead) (Rhinocerophis fonsecai): Basic phospholipase A2 Bfon11 (P0DMH0; by sequence model)
- Bothrops jararaca (Jararaca) (Bothrops jajaraca): Acidic phospholipase A2 (P81243; by sequence model); Phospholipase A2 (Q9PRZ0; by sequence model)
- Bothrops moojeni (Lance-headed viper) (Caissaca): Acidic phospholipase A2 BmooPLA2 (G3DT18; by sequence model); Basic phospholipase A2 BmTX-I (P0C8M1; by sequence model)
- Bothrops pictus (Desert lancehead): Acidic phospholipase A2 (Q9I8F8; by sequence model)
- Bovine parvovirus 1 (BPV-1): Minor capsid protein VP1 (P07297; by similarity)
- Brotheas amazonicus (Scorpion): Phospholipase A2 (C0HMF5; curator inference; PMID:40864087)
- Bungarus caeruleus (Indian krait): Basic phospholipase A2 3 (Q6SLM0; by sequence model); Basic phospholipase A2 2 (Q6SLM1; by sequence model); Acidic phospholipase A2 1 (Q6SLM2; by sequence model); Basic phospholipase A2 beta-bungarotoxin A2 chain (Q8QFW3; by sequence model); Basic phospholipase A2 beta-bungarotoxin A1 chain (Q8QFW4; by sequence model); Basic phospholipase A2 KPA2 (Q9DF52; by sequence model)
- Bungarus candidus (Malayan krait): Basic phospholipase A2 T1-2 A chain (P84472; by similarity); Basic phospholipase A2 T2 A chain (P84474; by similarity); Basic phospholipase A2 T1-1 A chain (P84475; by similarity); Acidic phospholipase A2 beta-bungarotoxin A chain (Q6YIJ3; by sequence model); Acidic phospholipase A2 beta-bungarotoxin A3 chain (Q6YNQ0; by sequence model); Acidic phospholipase A2 1 (Q75S48; by sequence model); Basic phospholipase A2 beta-bungarotoxin A4 chain (Q75S51; by sequence model); Acidic phospholipase A2 Bc-PL (Q802I1; by sequence model); Basic phospholipase A2 beta-bungarotoxin A2 chain (Q8AY47; by sequence model); Basic phospholipase A2 beta-bungarotoxin A1 chain (Q8AY48; by sequence model)
- Bungarus fasciatus (Banded krait) (Pseudoboa fasciata): Basic phospholipase A2 BFPA (A6MEY4; by sequence model); Phospholipase A2 BF-CT1 (B3EWQ8; curator inference; PMID:23981271); Basic phospholipase A2 6 (P00627; by sequence model); Basic phospholipase A2 KBf-VA (P00628; by sequence model); Basic phospholipase A2 Vb-2 (P00629; by sequence model); Acidic phospholipase A2 KBf-grIB (P0C551; by sequence model); Basic phospholipase A2 10 (P14411; by sequence model); Neutral phospholipase A2 3 (P14615; by sequence model); Basic phospholipase A2 13 (Q7LZQ6); Basic phospholipase A2 1 (Q90WA7; by sequence model); Basic phospholipase A2 2 (Q90WA8; by sequence model)
- Bungarus flaviceps flaviceps (Red-headed krait): Basic phospholipase A2 beta-bungarotoxin A1 chain (Q7T1R0; by sequence model); Basic phospholipase A2 beta-bungarotoxin A2 chain (Q7T1R1; by sequence model); Acidic phospholipase A2 2 (Q7T2Q4; by sequence model); Acidic phospholipase A2 1 (Q7T2Q5; by sequence model)
- Bungarus multicinctus (Many-banded krait): Acidic phospholipase A2 (P00606; by sequence model); Basic phospholipase A2 beta-bungarotoxin A1 chain (P00617; by sequence model); Basic phospholipase A2 beta-bungarotoxin A2 chain (P00618; by sequence model); Acidic phospholipase A2 beta-bungarotoxin A3 chain (P00619; by sequence model); Acidic phospholipase A2 beta-bungarotoxin A4 chain (P17934; by sequence model); Basic phospholipase A2 beta-bungarotoxin A5 chain (P59018; by sequence model); Acidic phospholipase A2 beta-bungarotoxin A6 chain (Q90251; by sequence model); Basic phospholipase A2 beta-bungarotoxin A-AL1 chain (Q9PTA1; by sequence model); Basic phospholipase A2 beta-bungarotoxin A-AL4 chain (Q9PTA5; by sequence model); Basic phospholipase A2 beta-bungarotoxin A-AL3 chain (Q9PTA6; by sequence model); Basic phospholipase A2 beta-bungarotoxin A-AL2 chain (Q9PTA7; by sequence model); Basic phospholipase A2 beta-bungarotoxin A7 chain (Q9PU97; by sequence model)
- Calliactis polypus (Hermit crab anemone) (Priapus polypus): c56806_g1_i1, Phospholipase A2 (P0DY42; by sequence model)
- Calliophis bivirgatus (Blue Malaysian coral snake) (Maticora bivirgata): Phospholipase A2 1 (P24644; by sequence model); Phospholipase A2 2 (P24645; by sequence model)
- Calloselasma rhodostoma (Malayan pit viper) (Agkistrodon rhodostoma): Acidic phospholipase A2 S1E6-c (Q9PVE9; by sequence model); Acidic phospholipase A2 S1E6-b (Q9PVF0; by sequence model); Acidic phospholipase A2 S1E6-a (Q9PVF1; by sequence model); Acidic phospholipase A2 H1E6 (Q9PVF2; by sequence model)
- Canis lupus familiaris (Dog) (Canis familiaris): PLA2G1B, Phospholipase A2 (P06596; by similarity); PLA2G15, Lysosomal phospholipase A and acyltransferase (Q6XPZ3; physiological direction left-to-right; by similarity)
- Cavia porcellus (Guinea pig): PLB1, Phospholipase B1, membrane-associated (O70320; physiological direction left-to-right; by similarity); PLA2G1B, Phospholipase A2 (P43434; by similarity); PLA2G2A, Phospholipase A2, membrane associated (P47711; physiological direction left-to-right; by sequence model)
- Chersonesometrus fulvipes (Indian black scorpion) (Heterometrus fulvipes): Phospholipase A2 large subunit (Q3YAU5; by sequence model)
- Craspedocephalus borneensis (Borneo pit viper) (Trimeresurus borneensis): Basic phospholipase A2 Tbo-G6D49 (Q2YHJ2; by sequence model); Acidic phospholipase A2 Tbo-E6 (Q2YHJ3; by sequence model)
- Craspedocephalus gramineus (Bamboo pit viper) (Trimeresurus gramineus): Acidic phospholipase A2 1 (P20476; by sequence model); Acidic phospholipase A2 6 (P70088; by sequence model); Acidic phospholipase A2 2 (P81478; by sequence model); Acidic phospholipase A2 4 (P81479; by sequence model); Acidic phospholipase A2 3 (P81480; by sequence model)
- Craspedocephalus puniceus (Flat-nosed pitviper) (Trimeresurus puniceus): Acidic phospholipase A2 Tpu-E6c (P0DJP4); Acidic phospholipase A2 Tpu-E6b (Q2YHJ5; by sequence model); Acidic phospholipase A2 Tpu-E6a (Q2YHJ6; by sequence model); Basic phospholipase A2 Tpu-G6D49 (Q2YHJ7; by sequence model)
- Crotalus adamanteus (Eastern diamondback rattlesnake): Acidic phospholipase A2 beta (P00623; by sequence model)
- Crotalus atrox (Western diamondback rattlesnake): Acidic phospholipase A2 (P00624; by sequence model); Phospholipase A2 (P0CV89; by sequence model)
- Crotalus basiliscus (Mexican west-coast rattlesnake): Basic phospholipase A2 CB1 (P0DJM9)
- Crotalus mitchellii mitchellii (San Lucan speckled rattlesnake): Basic phospholipase A2 CB2 (P0DJN4)
- Crotalus scutulatus scutulatus (Mojave rattlesnake): Basic phospholipase A2 Mtx-b (P62023; by sequence model)
- Crotalus vegrandis (Uracoan rattlesnake) (Crotalus durissus vegrandis): Basic phospholipase A2 CB1 (P0DJN0)
- Daboia palaestinae (Palestine viper) (Vipera palaestinae): Acidic phospholipase A2 VpaPLA2 (Q98996; by sequence model); Acidic phospholipase A2 VP7 (Q9PWR6; by sequence model); Acidic phospholipase A2 VP8 (Q9YGJ7; by sequence model)
- Daboia siamensis (Eastern Russel's viper) (Daboia russelii siamensis): Acidic phospholipase A2 DsM-a2/DsM-a2' (A8CG78; by sequence model); Basic phospholipase A2 DsM-b1/DsM-b1' (A8CG82; by sequence model); Basic phospholipase A2 DsM-S1 (A8CG84; by sequence model); Acidic phospholipase A2 Drs-PLA2 (P0DJP5; by sequence model); Phospholipase A2 (P18999; by sequence model); Acidic phospholipase A2 RV-7 (P31100; by sequence model); Basic phospholipase A2 RV-4 (Q02471; by sequence model); Acidic phospholipase A2 daboiatoxin A chain (Q7T2R1; by sequence model); Acidic phospholipase A2 daboiatoxin B chain (Q7T3T5; by sequence model)
- Danio rerio (Zebrafish) (Brachydanio rerio): plaat1, Phospholipase A and acyltransferase 1 (A0A0R4IY06; physiological direction left-to-right; by similarity); pla2g4a, Cytosolic phospholipase A2 (P50392)
- Drysdalia coronoides (White-lipped snake) (Hoplocephalus coronoides): Phospholipase A2 147 (F8J2D0; by sequence model); Phospholipase A2 PS22 (F8J2D2; by sequence model)
- Echis carinatus (Saw-scaled viper): Acidic phospholipase A2 EC-I (Q7T3S7; by sequence model)
- Echis carinatus sochureki (Sochurek's saw-scaled viper) (Echis sochureki): Acidic phospholipase A2 4 (P59170; by sequence model)
- Echis coloratus (Carpet viper): Phospholipase A2 EC1 (Q90ZZ9; by sequence model); Phospholipase A2 EC3 (Q910A0; by sequence model)
- Echis ocellatus (Ocellated saw-scaled viper): Acidic phospholipase A2 5 (P59171; by sequence model)
- Echis pyramidum leakeyi (Leakey's carpet viper) (Echis carinatus leakeyi): Acidic phospholipase A2 5 (P59172; by sequence model)
- Equus caballus (Horse): PLA2G4A, Cytosolic phospholipase A2 (O77793; physiological direction left-to-right; by similarity); PLA2G1B, Phospholipase A2 (P00594; by similarity)
- Eristicophis macmahoni (Leaf-nosed viper): Acidic phospholipase A2 PLA-1 (P24293; by sequence model); Acidic phospholipase A2 PLA-2 (P24294; by sequence model)
- Escherichia coli (strain K12): pldA, Phospholipase A1 (P0A921)
- Escherichia coli O157:H7: pldA, Phospholipase A1 (P0A922)
- Gallus gallus (Chicken): PLA2G4A, Cytosolic phospholipase A2 (P49147); PRDX6, Peroxiredoxin-6 (Q5ZJF4; by similarity)
- Gloydius blomhoffii (Mamushi) (Agkistrodon halys blomhoffi): Basic phospholipase A2 (P04417; by sequence model); Acidic phospholipase A2 (P20249; by sequence model)
- Gloydius halys (Chinese water mocassin) (Agkistrodon halys): Basic phospholipase A2 B (O42187; by sequence model); Acidic phospholipase A2 BA1 (O42189; by sequence model); Acidic phospholipase A2 BA2 (O42190; by sequence model); Acidic phospholipase A2 A (O42191; by sequence model); Acidic phospholipase A2 A' (O42192; by sequence model); Acidic phospholipase A2 (P14418; by sequence model); Neutral phospholipase A2 agkistrodotoxin (P14421; by sequence model); Basic phospholipase A2 (P18997; by sequence model)
- Gloydius intermedius (Central Asian pit viper) (Agkistrodon intermedius): Acidic phospholipase A2 (C0HMH2; by sequence model); Basic phospholipase A2 intermexin (P0DJM8)
- Gloydius ussuriensis (Ussuri mamushi) (Gloydius blomhoffii ussuriensis): Acidic phospholipase A2 (Q7LZQ4; by sequence model)
- Heloderma horridum horridum (Mexican beaded lizard): Phospholipase A2 (P04362; by sequence model)
- Heloderma suspectum (Gila monster): Phospholipase A2 isozymes PA3A/PA3B/PA5 (P16354; by sequence model); Acidic phospholipase A2 PA4 (P80003; by sequence model)
- Hemachatus haemachatus (Rinkhals) (Sepedon haemachatus): Basic phospholipase A2 DE-1 (P00595; by sequence model)
- Hoffmannihadrurus gertschi (Scorpion) (Hadrurus gertschi): Phospholipase A2 (P0C8L9; by sequence model)
- Hottentotta tamulus (Eastern Indian scorpion) (Mesobuthus tamulus): Phospholipase A2 (Q6T178; by sequence model)
- Human bocavirus 2 (HBoV2) (Human bocavirus type 2): VP1, Minor capsid protein VP1 (B9UYK7; by similarity)
- Human bocavirus 3 (HBoV3) (Adelavirus W471): VP1, Minor capsid protein VP1 (C1IWT2; by similarity)
- Human bocavirus 4 (HBoV4) (Human bocavirus type 4): VP1, Minor capsid protein VP1 (C5IY46; by similarity)
- Human parvovirus B19 (isolate AU) (HPV B19): Minor capsid protein VP1 (P07299; by similarity)
- Hydrophis hardwickii (Hardwick's spine-bellied seasnake) (Lapemis hardwickii): Basic phospholipase A2 (Q8UW08; by sequence model); Basic phospholipase A2 73 (Q8UW30; by sequence model); Acidic phospholipase A2 57 (Q8UW31; by sequence model)
- Hydrophis schistosus (Beaked sea snake) (Enhydrina schistosa): Basic phospholipase A2 (P00610; by sequence model)
- Klebsiella pneumoniae: pldA, Phospholipase A1 (P37446)
- Lachesis muta muta (Bushmaster): Acidic phospholipase A2 1 (P0C932; by sequence model); Phospholipase A2 2 (P0C933; by sequence model); Basic phospholipase A2 LmTX-I (P0C942; by sequence model); Basic phospholipase A2 LmTX-II (P0C943; by sequence model)
- Laticauda colubrina (Yellow-lipped sea krait) (Banded sea krait): Basic phospholipase A2 2 (P10116; by sequence model); Basic phospholipase A2 PC20 (Q8UUH7; by sequence model); Basic phospholipase A2 PC17 (Q8UUH8; by sequence model); Basic phospholipase A2 PC9 (Q8UUH9; by sequence model); Basic phospholipase A2 PC1 (Q8UUI0; by sequence model)
- Laticauda laticaudata (Blue-ringed sea krait) (Blue-lipped sea krait): Basic phospholipase A2 P'513 (P19000; by sequence model); Basic phospholipase A2 PC17 (Q8UUI1; by sequence model); Basic phospholipase A2 PC16 (Q8UUI2; by sequence model); Basic phospholipase A2 PC14 (Q8UUI3; by sequence model); Basic phospholipase A2 PC10 (Q8UUI4; by sequence model)
- Laticauda semifasciata (Black-banded sea krait) (Pseudolaticauda semifasciata): Acidic phospholipase A2 1 (P00611; by sequence model); Basic phospholipase A2 3 (P00612; by sequence model); Basic phospholipase A2 4 (P00613; by sequence model); Phospholipase A2 GL16-1 (Q8JFB2; by sequence model); Phospholipase A2 pkP2 (Q8JFG2; by sequence model); Basic phospholipase A2 GL1-1 (Q9I837; by sequence model); Basic phospholipase A2 cPm08 (Q9I842; by sequence model); Basic phospholipase A2 cPm05 (Q9I843; by sequence model); Basic phospholipase A2 cPt10 (Q9I844; by sequence model); Basic phospholipase A2 cPt09 (Q9I845; by sequence model); Basic phospholipase A2 cL038 (Q9I846; by sequence model); Basic phospholipase A2 cL037 (Q9I847; by sequence model)
- Macaca fascicularis (Crab-eating macaque) (Cynomolgus monkey): PRDX6, Peroxiredoxin-6 (Q2PFL9; by similarity)
- Macrovipera lebetinus (Levantine viper) (Vipera lebetina): Acidic phospholipase A2 2 (B6CQR5; by sequence model); Acidic phospholipase A2 1 (C3W4R6; by sequence model)
- Macrovipera lebetinus transmediterranea (Blunt-nosed viper) (Vipera lebetina transmediterranea): Acidic phospholipase A2 MVL-PLA2 (B5U6Z2; by sequence model)
- Meiacanthus atrodorsalis (Forktail blenny) (Petroscirtes atrodorsalis): Phospholipase A2 (P0DP54; by sequence model)
- Mesocricetus auratus (Golden hamster): PRDX6, Peroxiredoxin-6 (P86215; by similarity)
- Micrurus altirostris (Uruguayan coral snake) (Elaps altirostris): Phospholipase A2 (F5CPF0; by sequence model); Phospholipase A2 MALT0035C (F5CPF1; by sequence model)
- Micrurus corallinus (Painted coral snake) (Elaps corallinus): Basic phospholipase A2 (Q8AXW7; by sequence model)
- Micrurus lemniscatus (South American coral snake): Phospholipase A2 (C0HLB8; by similarity)
- Micrurus nigrocinctus (Central American coral snake) (Gargantilla): Phospholipase A2 1 (P21790; by sequence model); Phospholipase A2 2 (P21791; by sequence model); Phospholipase A2 3 (P21792; by sequence model); Basic phospholipase A2 nigroxin A (P81166; by sequence model); Basic phospholipase A2 nigroxin B (P81167; by sequence model)
- Micrurus pyrrhocryptus (Coral snake): Phospholipase A2 B1 (P0CAS9; by sequence model); Phospholipase A2 D5 (P0CAT0; by sequence model); Phospholipase A2 D6 (P0CAT1; by sequence model)
- Micrurus tener microgalbineus (Spotted coral snake) (Micrurus fulvius microgalbineus): Phospholipase A2 1 (P25072; by sequence model)
- Monodelphis domestica (Gray short-tailed opossum): PLB1, Phospholipase B1, membrane-associated (Q06HQ7; physiological direction left-to-right; by similarity)
- Naja kaouthia (Monocled cobra) (Naja siamensis): Acidic phospholipase A2 CM-II (P00596; by sequence model); Acidic phospholipase A2 2 (P00597; by sequence model)
- Naja melanoleuca (Forest cobra) (Black-lipped cobra): Basic phospholipase A2 1 (P00599; by sequence model); Acidic phospholipase A2 DE-II (P00600; by sequence model); Acidic phospholipase A2 DE-III (P00601; by sequence model)
- Naja mossambica (Mozambique spitting cobra): Acidic phospholipase A2 CM-I (P00602; by sequence model); Basic phospholipase A2 CM-II (P00603; by sequence model); Basic phospholipase A2 CM-III (P00604; by sequence model)
- Naja naja (Indian cobra): Acidic phospholipase A2 2 (P15445; by sequence model); Phospholipase A2 3 (P86542; by similarity)
- Naja nigricollis (Black-necked spitting cobra): Phospholipase A2 'basic' (P00605; by sequence model); Basic phospholipase A2 CM-I (P0DKU3); Basic phospholipase A2 CM-II (P0DKU4)
- Naja oxiana (Central Asian cobra) (Oxus cobra): Acidic phospholipase A2 E (P25498; by sequence model)
- Naja pallida (Red spitting cobra): Basic phospholipase A2 nigexine (P14556; by sequence model)
- Naja sagittifera (Andaman cobra): Basic phospholipase A2 1 (P60043; by sequence model); Acidic phospholipase A2 2 (P60044; by sequence model); Acidic phospholipase A2 3 (P60045; by sequence model); Acidic phospholipase A2 6 (Q5G290; by sequence model); Acidic phospholipase A2 5 (Q5G291; by sequence model); Acidic phospholipase A2 4 (Q6T179; by sequence model)
- Neisseria meningitidis serogroup B (strain ATCC BAA-335 / MC58): NMB0464, Putative phospholipase A1 (Q9K0U7)
- Notechis scutatus scutatus (Eastern tiger snake) (Naja scutata scutata): Basic phospholipase A2 notexin (P00608; by sequence model); Basic phospholipase A2 notechis II-5 (P00609; by sequence model); Basic phospholipase A2 notechis 11'2 (P08873; by sequence model); Acidic phospholipase A2 (P20146; by sequence model); Phospholipase A2 II-5b (Q7LZG5; by sequence model); Acidic phospholipase A2 HTe (Q9PSN5; by sequence model)
- Ophiophagus hannah (King cobra) (Naja hannah): Acidic phospholipase A2 1 (P80966; by sequence model); Acidic phospholipase A2 2 (Q9DF33; by sequence model); Acidic phospholipase A2 (Q9DF56; by sequence model)
- Oryza sativa subsp. japonica (Rice): PLA2-III, Phospholipase A2 homolog 3 (Q10E50; by sequence model); PLA2-I, Probable phospholipase A2 homolog 1 (Q9XG80; by sequence model); PLA2-II, Probable phospholipase A2 homolog 2 (Q9XG81; by sequence model)
- Ovis aries (Sheep): PLA2G1B, Phospholipase A2 (P14419; by similarity)
- Ovophis okinavensis (Ryukyu Island pit viper) (Trimeresurus okinavensis): Acidic phospholipase A2 DE-I (P00625; by sequence model)
- Oxyuranus microlepidotus (Inland taipan) (Diemenia microlepidota): Basic phospholipase A2 paradoxin-like alpha chain (Q45Z42; by sequence model)
- Pongo abelii (Sumatran orangutan) (Pongo pygmaeus abelii): PLAAT3, Phospholipase A and acyltransferase 3 (Q5R611; physiological direction left-to-right; by similarity); PRDX6, Peroxiredoxin-6 (Q5R7E0; by similarity); PLA2G4A, Cytosolic phospholipase A2 (Q5R8A5; physiological direction left-to-right; by similarity)
- Porthidium nasutum (Hognosed pitviper) (Bothrops nasutus): Acidic phospholipase A2 PnPLA2 (B3EWG8; by similarity)
- Proteus vulgaris: pldA, Phospholipase A1 (P37447)
- Protobothrops elegans (Elegant pitviper) (Trimeresurus elegans): Basic phospholipase A2 PeBP(R)-I/II (Q2PG81; by sequence model); Acidic phospholipase A2 PePLA2 (Q2PG83; by sequence model)
- Protobothrops flavoviridis (Habu) (Trimeresurus flavoviridis): Basic phospholipase A2 BP-III (C7G1G6; by sequence model); Acidic phospholipase A2 1 (P06859; by sequence model); Basic phospholipase A2 PL-X (P06860; by sequence model); Basic phospholipase A2 BP-I (P0DJJ8; by sequence model); Basic phospholipase A2 BP-II (P0DJJ9; by sequence model); Basic phospholipase A2 PLA-A (P59264; by sequence model); Basic phospholipase A2 PLA-B (P59265; by sequence model); Basic phospholipase A2 PL-X' (Q02517; by sequence model); Basic phospholipase A2 PLA-N (Q805A2; by sequence model); Basic phospholipase A2 PLA-B' (Q8JIG0; by sequence model); Basic phospholipase A2 PL-Y (Q90Y77; by sequence model); Acidic phospholipase A2 pgPLA 1b/pgPLA 2b (Q92147; by sequence model)
- Protobothrops jerdonii (Jerdon's pitviper) (Trimeresurus jerdonii): Acidic phospholipase A2 jerdoxin (Q8JIY9; by sequence model)
- Protobothrops mangshanensis (Mangshan pitviper) (Zhaoermia mangshanensis): Basic phospholipase A2 mangshantoxin (P0DJM6)
- Protobothrops mucrosquamatus (Taiwan habu) (Trimeresurus mucrosquamatus): Basic phospholipase A2 trimucrotoxin (Q90W39; by sequence model); Acidic phospholipase A2 1 (Q91506; by sequence model); Acidic phospholipase A2 2 (Q9I968; by sequence model)
- Protobothrops tokarensis (Tokara habu) (Trimeresurus tokarensis): Basic phospholipase A2 Pto-N6 (P0DJM7)
- Pseudechis australis (Mulga snake) (King brown snake): Basic phospholipase A2 PA-11 (P04056; by sequence model); Basic phospholipase A2 PA-13 (P04057; by sequence model); Acidic phospholipase A2 PA-1G (P20250; by sequence model); Acidic phospholipase A2 PA-3 (P20251; by sequence model); Basic phospholipase A2 PA-5 (P20252; by sequence model); Basic phospholipase A2 PA-9C (P20253; by sequence model); Basic phospholipase A2 PA-10A (P20254; by sequence model); Basic phospholipase A2 PA-12A (P20255; by sequence model); Basic phospholipase A2 PA-12C (P20256; by sequence model); Basic phospholipase A2 PA-15 (P20257; by sequence model)
- Pseudechis papuanus (Papuan black snake): Phospholipase A2 (Q7LZG3)
- Pseudonaja textilis (Eastern brown snake): Basic phospholipase A2 textilotoxin A chain (P23026; by sequence model); Acidic phospholipase A2 2 (Q9W7J3; by sequence model); Acidic phospholipase A2 1 (Q9W7J4; by sequence model)
- Rhopilema nomadica (Mediteranean medusa): Toxic phospholipase A2 (P43318; by sequence model)
- Salmonella typhi: pldA, Phospholipase A1 (P0A232)
- Salmonella typhimurium (strain LT2 / SGSC1412 / ATCC 700720): pldA, Phospholipase A1 (P0A231)
- Scolopendra viridis (Giant centipede): Phospholipase A2 Scol/Pla (C1JAR9; by similarity)
- Shigella flexneri: pldA, Phospholipase A1 (P0A923)
- Sistrurus miliarius barbouri (Dusky pigmy rattlesnake) (Sistrurus barbouri): Basic phospholipase A2 Smb-N6 (P0DJN8)
- Sistrurus miliarius streckeri (Western pigmy rattlesnake): Basic phospholipase A2 Sms-N6 (Q6EER6; by sequence model)
- Sistrurus tergeminus (Western massasauga) (Sistrurus catenatus tergeminus): Basic phospholipase A2 sistruxin B (Q6EER2; by sequence model); Basic phospholipase A2 Sct-N6 (Q6EER3; by sequence model)
- Trichophyton mentagrophytes (strain ATCC MYA-4681 / CBS 112371) (Arthroderma benhamiae): ARB_02001, Secretory phospholipase A2 (D4B0M5; physiological direction left-to-right; by similarity)
- Trimeresurus gracilis (Kikuchi habu): Acidic phospholipase A2 Tgc-E6 (A8E2V8; by sequence model); Basic phospholipase A2 Tgc-K49 (A8E2V9; by sequence model)
- Tropidechis carinatus (Australian rough-scaled snake): Acidic phospholipase A2 6 (Q45Z25; by sequence model); Acidic phospholipase A2 5 (Q45Z26; by sequence model); Acidic phospholipase A2 4 (Q45Z27; by sequence model); Acidic phospholipase A2 3 (Q45Z28; by sequence model); Acidic phospholipase A2 2 (Q45Z29; by sequence model); Acidic phospholipase A2 1 (Q45Z30; by sequence model)
- Vipera ammodytes meridionalis (Eastern sand viper): Basic phospholipase A2 vipoxin B chain (P14420; by sequence model)
- Vipera aspis aspis (Aspic viper): Basic phospholipase A2 vaspin B chain (Q8JFG0; by sequence model)
- Vipera aspis zinnikeri (Asp viper): Basic phospholipase A2 B chain (Q10755; by sequence model)
- Vipera berus (Common European adder) (Coluber berus): Basic phospholipase A2 (P31859; by sequence model)
- Vipera berus berus (Common viper): Basic phospholipase A2 Pla2Vb (P31854; by sequence model)
- Vipera nikolskii (Nikolsky's adder) (Vipera berus nikolskii): Basic phospholipase A2 chain HDP-2P (Q1RP78; by sequence model); Basic phospholipase A2 chain HDP-1P (Q1RP79; by sequence model)
- Walterinnesia aegyptia (Desert black snake): Acidic phospholipase A2 PL-II (C1IC45; by sequence model); Acidic phospholipase A2 PL-I (C1IC46; by sequence model); Non-toxic phospholipase A2 (P0DQD1; curator inference)
- Xenopus laevis (African clawed frog): pla2g4a, Cytosolic phospholipase A2 (Q7T0T9)
- Xenopus tropicalis (Western clawed frog) (Silurana tropicalis): pla2g4a, Cytosolic phospholipase A2 (B1WAZ6)
- Xylocopa appendiculata circumvolans (Japanese carpenter bee): PLA2, Phospholipase A2 (I7GQA7; by sequence model)
- Xylocopa aruana (Great carpenter bee): Phospholipase A2 (P0DXZ6; by sequence model)

Literature: PMID:25014274, PMID:18451993
